Reaction: diphosphate (MNXM11) + ent-13-epi-manoyl oxide (MNXM745455) = ent-8alpha-hydroxylabd-13-en-15-yl diphosphate (MNXM745454)
Mass and charge balanced.
Compounds:
- diphosphate (MNXM11; chebi:33019), HO7P2, charge -3, SMILES [H]OP(=O)([O-])OP(=O)([O-])[O-]
- ent-13-epi-manoyl oxide (MNXM745455; chebi:138224), C20H34O, charge 0, SMILES C=C[C@@]1(C)CC[C@H]2[C@]3(C)CCCC(C)(C)[C@H]3CC[C@]2(C)O1
- ent-8alpha-hydroxylabd-13-en-15-yl diphosphate (MNXM745454; chebi:138223), C20H35O8P2, charge -3, SMILES C/C(=C\COP(=O)([O-])OP(=O)([O-])[O-])CC[C@H]1[C@]2(C)CCCC(C)(C)[C@H]2CC[C@]1(C)O

The same reaction in each source database:
- KEGG: ent-8alpha-Hydroxylabd-13-en-15-yl diphosphate <=> ent-13-epi-Manoyl oxide + Diphosphate
- MetaCyc: ent-8alpha-hydroxylabd-13-en-15-yl diphosphate => ent-13-epi-manoyl oxide + diphosphate
- Rhea: ent-8alpha-hydroxylabd-13-en-15-yl diphosphate = ent-13-epi-manoyl oxide + diphosphate
- ModelSEED: ent-8alpha-hydroxylabd-13-en-15-yl diphosphate = PPi + H+ + (13R)-ent-8,13-epoxylabd-14-ene

Names: ent-8alpha-hydroxylabd-13-en-15-yl-diphosphate diphosphate-lyase (cyclizing, ent-13-epi-manoyl-oxide-forming); ent-13-epi-manoyl oxide synthase
EC numbers: 4.2.3.186 (ent-13-epi-manoyl oxide synthase)
Source identifiers: KEGG R11851, MetaCyc RXN-18892, Rhea 18721, ModelSEED rxn42001
MetaNetX MNXR165965
